HESX1 (HESX homeobox 1)
Signalling relations curated in SPIKE. Organism: Homo sapiens.

Interacts with: NCOR1 (IP) [PMID 16713569]